3-phenylpropanoate degradation in Paraburkholderia xenovorans (strain LB400)

Class: Aromatic compound metabolism

Member: 3-(3-hydroxy-phenyl)propionate/3-hydroxycinnamic acid hydroxylase, gene mhpA (Bxeno_B0691), UniProt Q13QI0, EC 1.14.13.127
  3-(3-hydroxyphenyl)propanoate + NADH + O2 + H(+) = 3-(2,3-dihydroxyphenyl)propanoate + NAD(+) + H2O [RHEA:24785]
  (2E)-3-(3-hydroxyphenyl)prop-2-enoate + NADH + O2 + H(+) = (2E)-3-(2,3-dihydroxyphenyl)prop-2-enoate + NAD(+) + H2O [RHEA:27846]
  Cofactors: FAD
  Evidence for the pathway: by sequence model
Member: 2,3-dihydroxyphenylpropionate/2,3-dihydroxicinnamic acid 1,2-dioxygenase, gene mhpB (Bxeno_B0692), UniProt Q13QH9, EC 1.13.11.16
  3-(2,3-dihydroxyphenyl)propanoate + O2 = (2Z,4E)-2-hydroxy-6-oxonona-2,4-dienedioate + H(+) [RHEA:23840]
  (2E)-3-(2,3-dihydroxyphenyl)prop-2-enoate + O2 = (2Z,4E,7E)-2-hydroxy-6-oxonona-2,4,7-trienedioate + H(+) [RHEA:25054]
  Cofactors: Fe(2+)
  Evidence for the pathway: by sequence model
Member: 2-hydroxy-6-oxononadienedioate/2-hydroxy-6-oxononatrienedioate hydrolase, gene mhpC (Bxeno_B0697), UniProt Q13QH4, EC 3.7.1.14
  (2Z,4E)-2-hydroxy-6-oxonona-2,4-dienedioate + H2O = (2Z)-2-hydroxypenta-2,4-dienoate + succinate + H(+) [RHEA:34187]
  (2Z,4E,7E)-2-hydroxy-6-oxonona-2,4,7-trienedioate + H2O = (2Z)-2-hydroxypenta-2,4-dienoate + fumarate + H(+) [RHEA:34191]
  Function: Catalyzes the cleavage of the C5-C6 bond of 2-hydroxy-6-oxononadienedioate and 2-hydroxy-6-oxononatrienedioate, a dienol ring fission product of the bacterial meta-cleavage pathway for degradation of phenylpropionic acid.
  Evidence for the pathway: by sequence model
Member: 2-keto-4-pentenoate hydratase, gene mhpD (Bxeno_A3261), UniProt Q13VU0, EC 4.2.1.80
  (S)-4-hydroxy-2-oxopentanoate = (2Z)-2-hydroxypenta-2,4-dienoate + H2O [RHEA:22580]
  Cofactors: a divalent metal cation
  Evidence for the pathway: by sequence model
